hexadecane-1,2-diol (cpd40607) in ModelSEED biochemistry

formula C16H34O2, charge 0; SMILES CCCCCCCCCCCCCCC(O)CO; InChIKey BTOOAFQCTJZDRC-UHFFFAOYSA-N

Synonyms: 1,2-hexadecanediol; 1,2-hexadecyl diol; 1,2-palmityl diol; cetyl glycol; hexadecan-1,2-diol

ChEBI 75586

Consumed in:
- Palmitoyl-CoA + hexadecane-1,2-diol <=> CoA + 2-hydroxyhexadecyl hexadecanoate (rxn50768)
- 2 Palmitoyl-CoA + hexadecane-1,2-diol <=> 2 CoA + 1,2-O,O-dihexadecanoyl-1,2-hexadecanediol (rxn50777)